Regulon: FMN regulon
Species: Francisella philomiragia subsp. philomiragia ATCC 25017
Database: RegPrecise 3
Biological process: Riboflavin biosynthesis
Effector: Flavin mononucleotide
Regulator family: RF00050
Regulog: FMN - Francisellaceae
Regulator type: RNA regulatory element
Size: 4 genes in 1 operons
Method: comparative genomics reconstruction; positions are relative to the first gene's start codon

Regulated operons:
Operon ribD-Fphi_0714-ribBA-Fphi_0716
  Element: ATAATCTTCAGGGCA... at -256 (score 128)
  ribD (Fphi_0713): 5-amino-6-(5-phosphoribosylamino)uracil reductase (EC 1.1.1.193) / Diaminohydroxyphosphoribosylaminopyrimidine deaminase (EC 3.5.4.26)
  Fphi_0714: Riboflavin synthase alpha chain (EC 2.5.1.9)
  ribBA (Fphi_0715): 3,4-dihydroxy-2-butanone 4-phosphate synthase / GTP cyclohydrolase II (EC 3.5.4.25)
  Fphi_0716: 6,7-dimethyl-8-ribityllumazine synthase (EC 2.5.1.9)
